Organism: Homo sapiens

Regulation collected from pathway and interaction resources:
1. STAT3 (Signal transducer and activator of transcription 3) represses transcription of [this gene product] [TransmiR; PMID 23975026, 24321270, 24613926]
2. HIF1A (Hypoxia-inducible factor 1-alpha) induces transcription of [this gene product] [TransmiR; PMID 26350953]
3. MITF (Microphthalmia-associated transcription factor) induces transcription of [this gene product] [TransmiR; PMID 26599548]

Target: hsa-miR-204-5p
Identifier: MIMAT0000265